Glutathione synthetase (gene GSS, UniProt Q5EAC2, BMDBP00197)

Organism: Bos taurus
Type: enzyme
EC: 6.3.2.3
General function: Involved in ATP binding

Reactions
Adenosine triphosphate + Gamma-Glutamylcysteine + Glycine => ADP + Hydrogen phosphate + Glutathione
Gamma-Glutamylcysteine + Adenosine triphosphate + Glycine => Glutathione + ADP + Hydrogen phosphate

Pathways
Glutathione biosynthesis; Glutathione from L-cysteine and L-glutamate: step 2/2; Sulfur metabolism

Associated metabolites
Glycine; Glutathione; L-Glutamic acid; Gamma-Glutamylcysteine; ADP; Phosphate